RHEA:15749: (S)-mandelate dehydrogenase

Enzyme classification: EC 1.1.99.31, (S)-mandelate dehydrogenase
Equation: (S)-mandelate + A = phenylglyoxylate + AH2
Left side:
- (S)-mandelate: CHEBI:17756; formula C8H7O3, charge -1; SMILES O=C([O-])[C@@H](O)c1ccccc1
- A [hydrogen acceptor]: CHEBI:13193; formula R, charge 0; SMILES *
Right side:
- phenylglyoxylate: CHEBI:36656; formula C8H5O3, charge -1; SMILES O=C([O-])C(=O)c1ccccc1
- AH2 [hydrogen donor]: CHEBI:17499; formula H2R, charge 0; SMILES [H]*[H]
Reaction SMILES (left to right): O=C([O-])[C@@H](O)C1=CC=CC=C1.*>>O=C([O-])C(=O)C1=CC=CC=C1.[H]*[H]
Status: approved, chemically balanced.
Gene Ontology function: GO:0033720 (S)-mandelate dehydrogenase activity
Cross-references: MetaCyc MANDELATE-DEHYDROGENASE-RXN; KEGG R03793

Enzymes curated in Swiss-Prot (2 proteins, 2 organisms):
- Pseudomonas putida (Arthrobacter siderocapsulatus): mdlB, (S)-mandelate dehydrogenase (P20932; physiological direction left-to-right; experimental; PMID:10493804, PMID:19465768)
- Rhodotorula graminis (Yeast): (S)-mandelate dehydrogenase, mitochondrial (P32953; experimental; PMID:9639569)

Literature: PMID:14604988, PMID:15311930, PMID:14967029, PMID:11502180, PMID:9639569, PMID:10231535
